Csnk2a1-Dusp6 complex
Organism: Mus musculus
Source: CORUM 5.0

Subunits:
1. Csnk2a1
2. Dusp6